A human disease entry

[Genes]
- MYD88 (MYD88 innate immune signal transduction adaptor)

[Pathways]
- Toll-like receptor signaling pathway (hsa04620)
- MAPK signaling pathway (hsa04010)

Name of this disease: Pyogenic bacterial infections, recurrent, due to MYD88 deficiency
KEGG disease H00721
Category: Immune system disease

Autosomal recessive MyD88 deficiency predisposes affected patients to recurrent pyogenic bacterial infections, including invasive pneumococcal disease. The patients are resistant to other microbes.

[Classification]
- Human diseases in ICD-11 classification > 04 Diseases of the immune system > Primary immunodeficiencies > 4A00  Primary immunodeficiencies due to disorders of innate immunity

[Cross-references]
- ICD-11: 4A00.2
- MeSH: C567379
- OMIM: 612260

[References]
- von Bernuth H et al. Pyogenic bacterial infections in humans with MyD88 deficiency. Science 321:691-6 (2008) PMID:18669862 [description, gene]
- Picard C et al. Infectious diseases in patients with IRAK-4, MyD88, NEMO, or IkappaBalpha deficiency. Clin Microbiol Rev 24:490-7 (2011) PMID:21734245 [description, gene]
- Bousfiha A et al. Primary immunodeficiencies of protective immunity to primary infections. Clin Immunol 135:204-9 (2010) PMID:20236864 [description, gene]
